estrone 3-O-(beta-D-glucuronide) (Homo sapiens): relations recorded in Recon X
The pairs below are inferred automatically from reactions and complexes. Any citations are for those, not for the pair itself.

estrone 3-O-(beta-D-glucuronide) is produced from UDP-alpha-D-glucuronate(3-) [PMID 9295054, 15117964]; estrone [PMID 9295054, 15117964].